Kinetic measurements of one enzymatic reaction (part 2 of 2)
Homo sapiens: phosphogluconate dehydrogenase (decarboxylating) (EC 1.1.1.44), PGD (P52209). Source: Effects of some antibiotics on human erythrocyte 6-phosphogluconate dehydrogenase: an in vitro and in vivo study (PMID 15558954).
  - NADP+ + 6-Phospho-D-gluconate => CO2 + NADPH + D-Ribulose 5-phosphate + H+; tissue erythrocyte
  - 6-Phospho-D-gluconate + NADP+ => H+ + CO2 + NADPH + D-Ribulose 5-phosphate; tissue erythrocyte; inhibited by Netilmicin sulfate
  - NADP+ + 6-Phospho-D-gluconate => CO2 + D-Ribulose 5-phosphate + H+ + NADPH; tissue erythrocyte; inhibited by Cefepime
  - NADP+ + 6-Phospho-D-gluconate => H+ + NADPH + CO2 + D-Ribulose 5-phosphate; tissue erythrocyte; inhibited by Amikacin sulfate
  - NADP+ + 6-Phospho-D-gluconate => D-Ribulose 5-phosphate + NADPH + CO2 + H+; tissue erythrocyte; inhibited by Isepamicin sulfate
  - 6-Phospho-D-gluconate + NADP+ => NADPH + CO2 + D-Ribulose 5-phosphate + H+; tissue erythrocyte; inhibited by Chloramphenicol
  - 6-Phospho-D-gluconate + NADP+ => CO2 + NADPH + D-Ribulose 5-phosphate + H+; tissue erythrocyte; inhibited by Ceftazidime
  - NADP+ + 6-Phospho-D-gluconate => CO2 + D-Ribulose 5-phosphate + NADPH + H+; tissue erythrocyte; inhibited by Teicoplanin
  - NADP+ + 6-Phospho-D-gluconate => H+ + D-Ribulose 5-phosphate + NADPH + CO2; tissue erythrocyte; inhibited by Ampicillin
  - NADP+ + 6-Phospho-D-gluconate => D-Ribulose 5-phosphate + NADPH + CO2 + H+; tissue erythrocyte; inhibited by Ofloxacin
  - NADP+ + 6-Phospho-D-gluconate => H+ + CO2 + NADPH + D-Ribulose 5-phosphate; tissue erythrocyte; inhibited by Cefotaxime
  - NADP+ + 6-Phospho-D-gluconate => CO2 + H+ + NADPH + D-Ribulose 5-phosphate; tissue erythrocyte; inhibited by Levofloxacin
  - 6-Phospho-D-gluconate + NADP+ => H+ + D-Ribulose 5-phosphate + CO2 + NADPH; tissue erythrocyte; inhibited by Penicillin G
  - 6-Phospho-D-gluconate + NADP+ => CO2 + H+ + D-Ribulose 5-phosphate + NADPH; tissue erythrocyte; inhibited by Ciprofloxacin
  - 6-Phospho-D-gluconate + NADP+ => CO2 + D-Ribulose 5-phosphate + H+ + NADPH; tissue erythrocyte; inhibited by Gentamicin sulfate
  - 6-Phospho-D-gluconate + NADP+ => H+ + CO2 + NADPH + D-Ribulose 5-phosphate; tissue erythrocyte; inhibited by Netilmicin sulfate; rate law Competitive inhibition; pH 8, 25 °C; concentration(Netilmicin sulfate) 0 to 0.005205 M, Ki(Netilmicin sulfate) 0.000939 ± 0.000152 M, concentration(6-Phospho-D-gluconate) 0.01 to 0.1 M
  - 6-Phospho-D-gluconate + NADP+ => H+ + CO2 + D-Ribulose 5-phosphate + NADPH; tissue erythrocyte; inhibited by Cefepime; rate law Noncompetitive inhibition; pH 8, 25 °C; concentration(Cefepime) 0 to 0.00312 M, concentration(6-Phospho-D-gluconate) 0.0045 to 0.1 M, Ki(Cefepime) 0.002579 ± 0.00081 M
Klebsiella pneumoniae: phosphogluconate dehydrogenase (decarboxylating) (EC 1.1.1.44).
  - 6-Phospho-D-gluconate + NADP+ => H+ + NADPH + CO2 + D-Ribulose 5-phosphate; rate law Michaelis-Menten; recombinant; pH 8, 25 °C; specific enz. activity 0.0002153 ± 5.667e-06 mol s^-1 g^-1, concentration(NADP+) 0.002 M, concentration(6-Phospho-D-gluconate) 0 to 0.002 M, Km(6-Phospho-D-gluconate) 0.000107 ± 4e-06 M, kcat/Km(6-Phospho-D-gluconate) 5.3e+04 M^-1 s^-1
  - 6-Phospho-D-gluconate + NADP+ => CO2 + NADPH + D-Ribulose 5-phosphate + H+; rate law Michaelis-Menten; recombinant; pH 8, 25 °C; concentration(6-Phospho-D-gluconate) 0.002 M, kcat/Km(NADP+) 8.7e+04 M^-1 s^-1, concentration(NADP+) 0 to 0.002 M, Km(NADP+) 0.000118 ± 2.3e-05 M
Lactococcus lactis subsp. cremoris: phosphogluconate dehydrogenase (decarboxylating) (EC 1.1.1.44), gnd (P96789). Source: 6-Phosphogluconate dehydrogenase from Lactococcus lactis: a role for arginine residues in binding substrate and coenzyme (PMID 9931298).
  - NADP+ + 6-Phospho-D-gluconate => NADPH + H+ + D-Ribulose 5-phosphate + CO2; rate law Rapid equilibrium; recombinant; pH 7.5, 20 °C; Vmax 0.0006383 ± 5.833e-05 mol s^-1 g^-1, concentration(NADP+) 2e-06 to 3.5e-05 M, concentration(6-Phospho-D-gluconate) 1e-05 to 0.00015 M, concentration(unknown compound) 2.3e-05 mg/ml, Km(6-Phospho-D-gluconate) 1.54e-05 ± 1.4e-06 M, Km(NADP+) 1.9e-06 ± 2e-07 M
  - 6-Phospho-D-gluconate + NADP+ => H+ + D-Ribulose 5-phosphate + CO2 + NADPH
Moorella thermoacetica: phosphogluconate dehydrogenase (decarboxylating) (EC 1.1.1.44).
  - 6-Phospho-D-gluconate + NADP+ => NADPH + D-Ribulose 5-phosphate + CO2 + H+; rate law Michaelis-Menten; recombinant; pH 7.5, 50 °C; kcat/Km(NADP+) 6.288e+05 M^-1 s^-1, concentration(6-Phospho-D-gluconate) 0.002 M, concentration(NADP+) 5e-06 to 0.005 M, Km(NADP+) 1.39e-05 ± 1.1e-06 M, kcat 8.73 ± 0.02 s^-1
Ovis aries: phosphogluconate dehydrogenase (decarboxylating) (EC 1.1.1.44).
  - 6-Phospho-D-gluconate + NADP+ => NADPH + D-Ribulose 5-phosphate + H+ + CO2; pH 7.5, 22 °C; concentration(6-Phospho-D-gluconate) 1e-05 to 0.0001 M, concentration(NADP+) 0.001 M, kcat/Km(6-Phospho-D-gluconate) 1.31e+06 M^-1 s^-1, Km(6-Phospho-D-gluconate) 1.6e-05 ± 8e-07 M, kcat 21 ± 0.07 s^-1
  - 6-Phospho-D-gluconate + NADP+ => D-Ribulose 5-phosphate + NADPH + CO2 + H+; rate law Competitive inhibition; pH 7.5, 22 °C; Ki(3-Keto-2-deoxy-6-phospho-D-gluconate) 7.4e-06 ± 3e-07 M, concentration(NADP+) 0.001 M, concentration(6-Phospho-D-gluconate) 1e-05 to 0.0001 M
Ovis aries: phosphogluconate dehydrogenase (decarboxylating) (EC 1.1.1.44), PGD (P00349). Source: NADPH activates a decarboxylation reaction catalysed by lamb liver 6-phosphogluconate dehydrogenase (PMID 1504088).
  - NADP+ + 6-Phospho-D-gluconate => CO2 + H+ + NADPH + D-Ribulose 5-phosphate; tissue liver; rate law Michaelis-Menten; pH 8, 25 °C; Vmax 0.0005833 mol s^-1 g^-1, concentration(NADP+) 0.0002 M, Km(6-Phospho-D-gluconate) 4.3e-05 M, concentration(6-Phospho-D-gluconate) 0 to 0.001 M
  - 6-Phospho-D-gluconate + NADP+ => NADPH + D-Ribulose 5-phosphate + H+ + CO2; tissue liver; inhibited by 3-Keto-2-deoxy-6-phospho-D-gluconate; rate law Competitive inhibition; pH 8, 25 °C; concentration(NADP+) 0.0002 M, Km(6-Phospho-D-gluconate) 4.3e-05 M, concentration(6-Phospho-D-gluconate) 0 to 0.001 M, Vmax 0.0005833 mol s^-1 g^-1, Ki(3-Keto-2-deoxy-6-phospho-D-gluconate) 7.4e-06 M
Ovis aries: phosphogluconate dehydrogenase (decarboxylating) (EC 1.1.1.44), PGD (P00349). Source: Role of Methionine-13 in the Catalytic Mechanism of 6-Phosphogluconate Dehydrogenase from Sheep Liver (PMID 15709755).
  - NADP+ + 6-Phospho-D-gluconate => H+ + D-Ribulose 5-phosphate + CO2 + NADPH; tissue liver; rate law Random Bi Bi; pH 7; kcat 9.3 ± 0.1 s^-1, concentration(NADP+) 0.0006 M, Km(NADP+) 2e-06 ± 1e-06 M, concentration(6-Phospho-D-gluconate) 0.001 M, Ki(NADPH) 8e-07 ± 5e-07 M
  - 6-Phospho-D-gluconate + NADP+ => NADPH + CO2 + D-Ribulose 5-phosphate + H+; tissue liver
  - 6-Phospho-D-gluconate + NADP+ => H+ + NADPH + CO2 + D-Ribulose 5-phosphate; tissue liver
  - NADP+ + 6-Phospho-D-gluconate => H+ + NADPH + CO2 + D-Ribulose 5-phosphate; tissue liver
  - NADP+ + 6-Phospho-D-gluconate => NADPH + D-Ribulose 5-phosphate + H+ + CO2; tissue liver
  - 6-Phospho-D-gluconate + NADP+ => D-Ribulose 5-phosphate + NADPH + H+ + CO2; tissue liver
Petroselinum crispum: phosphogluconate dehydrogenase (decarboxylating) (EC 1.1.1.44).
  - 6-Phospho-D-gluconate + NADP+ => H+ + NADPH + CO2 + D-Ribulose 5-phosphate; rate law Michaelis-Menten; pH 8, 25 °C; concentration(6-Phospho-D-gluconate) 0.0006 M, Vmax 6.667e-06 katal l^-1, Km(NADP+) 4.2e-05 M, concentration(NADP+) 1e-05 to 5e-05 M
  - 6-Phospho-D-gluconate + NADP+ => CO2 + NADPH + H+ + D-Ribulose 5-phosphate; rate law Michaelis-Menten; pH 8, 25 °C; concentration(NADP+) 0.0002 M, Km(6-Phospho-D-gluconate) 7.4e-05 M, Vmax 9.334e-07 katal l^-1, concentration(6-Phospho-D-gluconate) 3e-05 to 0.00015 M
Rattus norvegicus: phosphogluconate dehydrogenase (decarboxylating) (EC 1.1.1.44).
  - NADP+ + 6-Phospho-D-gluconate => H+ + CO2 + NADPH + D-Ribulose 5-phosphate; rate law Michaelis-Menten; recombinant; pH 7.4, 22 °C; Km(6-Phospho-D-gluconate) 0.0014 ± 0.0006 M, concentration(NADP+) 0.0008 M, Vmax 2.611e-06 ± 7.222e-07 M s^-1, concentration(6-Phospho-D-gluconate) 0 to 0.01 M
  - 6-Phospho-D-gluconate + NADP+ => NADPH + D-Ribulose 5-phosphate + H+ + CO2; rate law Michaelis-Menten; recombinant; pH 7.4, 22 °C; Vmax 1.4e-05 ± 3.222e-06 M s^-1, Km(6-Phospho-D-gluconate) 0.0038 ± 0.001 M, concentration(NADP+) 0.0008 M, concentration(6-Phospho-D-gluconate) 0 to 0.01 M
  - 6-Phospho-D-gluconate + NADP+ => D-Ribulose 5-phosphate + NADPH + CO2 + H+; rate law Michaelis-Menten; recombinant; pH 7.4, 22 °C; Km(6-Phospho-D-gluconate) 0.0019 ± 0.001 M, Vmax 2.278e-06 ± 6.667e-07 M s^-1, concentration(NADP+) 0.0008 M, concentration(6-Phospho-D-gluconate) 0 to 0.01 M
Rattus norvegicus: phosphogluconate dehydrogenase (decarboxylating) (EC 1.1.1.44), Q7TP11. Source: Kinetic properties of hexose-monophosphate dehydrogenases. II. Isolation and partial purification of 6-phosphogluconate dehydrogenase from rat liver and kidney cortex (PMID 7623792).
  - NADP+ + 6-Phospho-D-gluconate => NADPH + H+ + D-Ribulose 5-phosphate + CO2; tissue liver; rate law Michaelis-Menten; pH 8, 37 °C; concentration(NADP+) 0.0006 M, concentration(unknown compound) 0.15 mg/ml, concentration(6-Phospho-D-gluconate) 0 to 0.002 M, Km(6-Phospho-D-gluconate) 0.000146 M, Vmax 7.44e-06 katal g^-1
  - NADP+ + 6-Phospho-D-gluconate => D-Ribulose 5-phosphate + CO2 + H+ + NADPH; tissue kidney; rate law Michaelis-Menten; pH 8, 37 °C; Km(6-Phospho-D-gluconate) 5.7e-05 M, concentration(unknown compound) 0.15 mg/ml, Vmax 2.137e-06 katal g^-1, concentration(NADP+) 0.0006 M, concentration(6-Phospho-D-gluconate) 0 to 0.002 M
  - 6-Phospho-D-gluconate + NADP+ => NADPH + H+ + CO2 + D-Ribulose 5-phosphate; tissue liver; rate law Michaelis-Menten; pH 8, 37 °C; Vmax 7.07e-06 ± 2.05e-07 katal g^-1, concentration(6-Phospho-D-gluconate) 0.002 M, concentration(unknown compound) 0.15 mg/ml, Km(NADP+) 0.000258 ± 8e-06 M, concentration(NADP+) 0 to 0.001 M
  - NADP+ + 6-Phospho-D-gluconate => H+ + NADPH + CO2 + D-Ribulose 5-phosphate; tissue kidney; rate law Michaelis-Menten; pH 8, 37 °C; concentration(unknown compound) 0.15 mg/ml, Km(NADP+) 5.6e-05 ± 2e-06 M, concentration(6-Phospho-D-gluconate) 0.002 M, concentration(NADP+) 0 to 0.001 M, Vmax 2.012e-06 ± 5.833e-08 katal g^-1
  - NADP+ + 6-Phospho-D-gluconate => D-Ribulose 5-phosphate + CO2 + NADPH + H+; tissue liver; rate law Michaelis-Menten; pH 8, 37 °C; concentration(NADP+) 0.0006 M, concentration(unknown compound) 0.15 mg/ml, Vmax 7.07e-06 ± 2.05e-07 katal g^-1, Km(6-Phospho-D-gluconate) 0.000157 ± 5e-06 M, concentration(6-Phospho-D-gluconate) 5e-06 to 0.002 M
  - 6-Phospho-D-gluconate + NADP+ => H+ + CO2 + D-Ribulose 5-phosphate + NADPH; tissue kidney; rate law Michaelis-Menten; pH 8, 37 °C; concentration(unknown compound) 0.15 mg/ml, Km(6-Phospho-D-gluconate) 1.9e-05 ± 1e-06 M, Vmax 2.012e-06 ± 5.833e-08 katal g^-1, concentration(NADP+) 0.0006 M, concentration(6-Phospho-D-gluconate) 5e-06 to 0.002 M
  - NADP+ + 6-Phospho-D-gluconate => CO2 + H+ + NADPH + D-Ribulose 5-phosphate; tissue kidney; rate law Competitive product inhibition; pH 8, 37 °C; Ki(NADPH) 4.1e-05 ± 1e-06 M, concentration(NADP+) 0 to 0.001 M, Km(NADP+) 5.6e-05 ± 2e-06 M, Vmax 2.012e-06 ± 5.833e-08 katal g^-1, concentration(NADPH) 0 to 0.0001 M, concentration(6-Phospho-D-gluconate) 0.002 M, concentration(unknown compound) 0.15 mg/ml
  - 6-Phospho-D-gluconate + NADP+ => D-Ribulose 5-phosphate + CO2 + H+ + NADPH; tissue liver; rate law Competitive product inhibition; pH 8, 37 °C; concentration(NADP+) 0 to 0.001 M, Km(NADP+) 0.000258 ± 8e-06 M, Vmax 7.07e-06 ± 2.05e-07 katal g^-1, Ki(NADPH) 2.1e-05 ± 5e-07 M, concentration(unknown compound) 0.15 mg/ml, concentration(6-Phospho-D-gluconate) 0.002 M, concentration(NADPH) 0 to 0.0001 M
  - NADP+ + 6-Phospho-D-gluconate => H+ + CO2 + NADPH + D-Ribulose 5-phosphate; tissue liver; rate law Competitive product inhibition; pH 8, 37 °C; concentration(NADPH) 1e-05 M, concentration(6-Phospho-D-gluconate) 0.002 M, concentration(unknown compound) 0.15 mg/ml, Km(NADP+) 0.000356 M, concentration(NADP+) 0 to 0.001 M
  - NADP+ + 6-Phospho-D-gluconate => CO2 + D-Ribulose 5-phosphate + NADPH + H+; tissue kidney; rate law Competitive product inhibition; pH 8, 37 °C; concentration(6-Phospho-D-gluconate) 0.002 M, concentration(NADP+) 0 to 0.001 M, concentration(NADPH) 0.0001 M, Km(NADP+) 0.000162 M, concentration(unknown compound) 0.15 mg/ml
Saccharomyces cerevisiae: phosphogluconate dehydrogenase (decarboxylating) (EC 1.1.1.44), GND1 (P38720).
  - 6-Phospho-D-gluconate + NADP+ => CO2 + D-Ribulose 5-phosphate + NADPH + H+; rate law Michaelis-Menten; recombinant; pH 6.5, 30 °C; Km(NADP+) 9.361e-05 ± 1.286e-05 M, concentration(6-Phospho-D-gluconate) 0.001 M, concentration(NADP+) 0 M, concentration(unknown compound) 1.5e-08 M, kcat 27.97 ± 0.9951 s^-1
Saccharomyces cerevisiae: phosphogluconate dehydrogenase (decarboxylating) (EC 1.1.1.44), GND1 (P38720).
  - NADP+ + 6-Phospho-D-gluconate => CO2 + H+ + D-Ribulose 5-phosphate + NADPH; rate law Michaelis-Menten; recombinant; pH 6.5, 30 °C; concentration(6-Phospho-D-gluconate) 0 M, kcat 28.33 ± 0.584 s^-1, Km(6-Phospho-D-gluconate) 7.482e-05 ± 5.843e-06 M, concentration(NADP+) 0.002 M, concentration(unknown compound) 1.5e-08 M
Saccharomyces cerevisiae: phosphogluconate dehydrogenase (decarboxylating) (EC 1.1.1.44), GND1 (P38720). Source: Crystal structure of Saccharomyces cerevisiae 6-phosphogluconate dehydrogenase Gnd1 (PMID 17570834).
  - NADP+ + 6-Phospho-D-gluconate => D-Ribulose 5-phosphate + H+ + NADPH + CO2; rate law Michaelis-Menten; recombinant; pH 7.5, 28 °C; concentration(NADP+) 0.0006 M, concentration(6-Phospho-D-gluconate) 0.0001 to 0.0005 M, concentration(unknown compound) 4.8e-09 M, Km(6-Phospho-D-gluconate) 5e-05 ± 9e-06 M
  - 6-Phospho-D-gluconate + NADP+ => NADPH + D-Ribulose 5-phosphate + H+ + CO2; rate law Michaelis-Menten; recombinant; pH 7.5, 28 °C; concentration(6-Phospho-D-gluconate) 0.002 M, concentration(NADP+) 5e-05 to 0.0004 M, Km(NADP+) 3.5e-05 ± 6e-06 M, concentration(unknown compound) 4.8e-09 M
Spinacia oleracea: phosphogluconate dehydrogenase (decarboxylating) (EC 1.1.1.44), pgdP (Q94KU2). Source: Purification and cloning of chloroplast 6-phosphogluconate dehydrogenase from spinach. Cyanobacterial genes for chloroplast and cytosolic isoenzymes encoded in eukaryotic chromosomes (PMID 11322889).
  - NADP+ + 6-Phospho-D-gluconate => D-Ribulose 5-phosphate + H+ + CO2 + NADPH; tissue leaf; rate law Michaelis-Menten; pH 8, 22 °C; concentration(NADP+) 0.00018 M, Km(6-Phospho-D-gluconate) 4e-05 M, concentration(6-Phospho-D-gluconate) 0 to 0.001 M
  - 6-Phospho-D-gluconate + NADP+ => NADPH + CO2 + D-Ribulose 5-phosphate + H+; tissue leaf; rate law Michaelis-Menten; pH 8, 22 °C; concentration(NADP+) 0 to 0.00018 M, concentration(6-Phospho-D-gluconate) 0.001 M, Km(NADP+) 6e-06 M
Synechocystis sp.: phosphogluconate dehydrogenase (decarboxylating) (EC 1.1.1.44).
  - 6-Phospho-D-gluconate + NADP+ => H+ + CO2 + NADPH + D-Ribulose 5-phosphate; rate law Michaelis-Menten; recombinant; pH 7.3, 32 °C; Km(6-Phospho-D-gluconate) 5.2e-05 ± 5e-06 M, concentration(NADP+) 0.002 M, concentration(unknown compound) 8e-09 M, kcat/Km(6-Phospho-D-gluconate) 1.239e+06 ± 4.1e+04 M^-1 s^-1, kcat 64.5 ± 8.8 s^-1
  - 6-Phospho-D-gluconate + NADP+ => H+ + D-Ribulose 5-phosphate + CO2 + NADPH; rate law Inhibition; recombinant; pH 7.3, 32 °C; kcat 35.4 ± 0.07 s^-1, Km(NADP+) 2.4e-05 ± 5e-06 M, concentration(NADH) 0.0002 M, concentration(6-Phospho-D-gluconate) 0.002 M, kcat/Km(NADP+) 1.54e+06 ± 3.17e+05 M^-1 s^-1, concentration(unknown compound) 8e-09 M
  - 6-Phospho-D-gluconate + NADP+ => CO2 + NADPH + H+ + D-Ribulose 5-phosphate; rate law Noncompetitive product inhibition; recombinant; pH 7.3, 32 °C; kcat 20.8 ± 1.7 s^-1, concentration(unknown compound) 8e-09 M, concentration(6-Phospho-D-gluconate) 0.002 M, Km(NADP+) 5.9e-05 ± 1e-05 M, concentration(NADPH) 0.0002 M, kcat/Km(NADP+) 3.66e+05 ± 9e+04 M^-1 s^-1
  - NADP+ + 6-Phospho-D-gluconate => CO2 + NADPH + D-Ribulose 5-phosphate + H+; rate law Noncompetitive product inhibition; recombinant; pH 7.3, 32 °C; Km(NADP+) 5.6e-05 ± 3e-06 M, concentration(6-Phospho-D-gluconate) 0.002 M, concentration(NADPH) 0.0001 M, kcat 47.1 ± 4.2 s^-1, kcat/Km(NADP+) 8.49e+05 ± 8e+04 M^-1 s^-1, concentration(unknown compound) 8e-09 M
  - 6-Phospho-D-gluconate + NADP+ => CO2 + D-Ribulose 5-phosphate + H+ + NADPH; rate law Michaelis-Menten; recombinant; pH 7.3, 32 °C; Km(NADP+) 5.8e-05 ± 3e-06 M, kcat 69.9 ± 5.5 s^-1, kcat/Km(NADP+) 1.207e+06 ± 8.7e+04 M^-1 s^-1, concentration(unknown compound) 8e-09 M, concentration(6-Phospho-D-gluconate) 0.002 M
Thermotoga maritima: phosphogluconate dehydrogenase (decarboxylating) (EC 1.1.1.44).
  - 6-Phospho-D-gluconate + NADP+ => CO2 + H+ + NADPH + D-Ribulose 5-phosphate; rate law Michaelis-Menten; recombinant; pH 7.5, 70 °C; Km(NADP+) 5e-06 ± 4e-07 M, kcat 17.6 ± 0.7 s^-1, concentration(6-Phospho-D-gluconate) 0.002 M, kcat/Km(NADP+) 3.52e+06 M^-1 s^-1, concentration(NADP+) 2e-06 to 0.01 M
Trypanosoma brucei: phosphogluconate dehydrogenase (decarboxylating) (EC 1.1.1.44).
  - NADP+ + 6-Phospho-D-gluconate => NADPH + H+ + D-Ribulose 5-phosphate + CO2; recombinant; pH 7.5, 22 °C; kcat 27 ± 0.06 s^-1, concentration(NADP+) 0.001 M, concentration(6-Phospho-D-gluconate) 1e-05 to 0.0001 M, Km(6-Phospho-D-gluconate) 3.5e-06 ± 2e-07 M, kcat/Km(6-Phospho-D-gluconate) 7.7e+06 M^-1 s^-1
  - 6-Phospho-D-gluconate + NADP+ => CO2 + H+ + NADPH + D-Ribulose 5-phosphate; rate law Competitive inhibition; recombinant; pH 7.5, 22 °C; concentration(NADP+) 0.001 M, concentration(6-Phospho-D-gluconate) 1e-05 to 0.0001 M, Ki(3-Keto-2-deoxy-6-phospho-D-gluconate) 4.1e-07 ± 2e-08 M

Reaction: NADP+ + 6-Phospho-D-gluconate <-> H+ + NADPH + CO2 + D-Ribulose 5-phosphate (SABIO-RK)